Csl (MGI:MGI:1919082)
GO-CAM causal activity model. Organism: Mus musculus.

Other statements:
- Csl (located in mitochondrion) [high throughput direct assay: PMID 18614015]